Organism: Rattus norvegicus
Source: CORUM
Cell line: ROS 17/2.8 cells
Purification: pull down;  two hybrid
Reference: PMID 9874198

Subunits (2):
- Hes1 (hes family bHLH transcription factor 1): Transcription factor HES-1 
- Tle2 (TLE family member 2, transcriptional corepressor): Transducin-like enhancer of split 2

Complex: Tle2-Hes1 complex
Functions: negative regulation of transcription, DNA-templated; DNA binding; Notch signaling pathway; neurogenesis; generation of neurons; nucleus
